TAF3
Organism: Homo sapiens

Complexes listed under this subunit:
1. TAF3 x2 [PDB; PDB:5xmy]
2. TAF3/TRF3: TAF3, TBPL2 [SIGNOR]